Structure of the ANN models
Identification of flux checkpoints in a metabolic pathway through white-box, grey-box and black-box modeling approaches. Ophélie Lo-Thong, et al. Sci Rep. 2020;10:13446. PMC7417601, F3

Structure of the ANN models. Each node represents an artificial neuron or unit. Ui, HUj and O are, respectively, the input unit, the hidden unit and the output unit of the different layers; wi and w’j are the weights associated with each connection of the network between the input and the hidden layer for the first, and between the hidden and the output layer for the second. Only weights for the first unit (associated with PGAM) of the layers are labelled. ∑ constitutes the weighted sum of the input and f constitutes the activation function applied in the unit.

Candidate Homo sapiens genes, from OCR of the figure and alias matching: HOXB5, RPS6KA1, PGAM1, PGAM2, HOXB6, RPS6KA2, RPS6KA3, ENO1, ENO2, ENO3, ENO4
